MNXR199698: reaction in the MetaNetX namespace

Reaction: a [protein]-serine (MNXM1134691) + an L-glutamyl-[tRNAGlu] (MNXM731033) = dehydroalanine residue (MNXM727952) + L-glutamate (MNXM741173) + a tRNAglu (MNXM90886)
Not balanced or not checked.
Compounds:
- a [protein]-serine (MNXM1134691; metacycM:Protein-Serines), C3H5NO2*2, charge 0, SMILES [*]NC(CO)C([*])=O
- an L-glutamyl-[tRNAGlu] (MNXM731033; metacycM:Charged-GLT-tRNAs), C33H41N12O24P3*, charge -3, SMILES [*]OP(=O)([O-])OC[C@H]1O[C@@H](N2C=CC(N)=NC2=O)[C@H](O)[C@@H]1OP(=O)([O-])OC[C@H]1O[C@@H](N2C=CC(N)=NC2=O)[C@H](O)[C@@H]1OP(=O)([O-])OC[C@H]1O[C@@H](N2C=NC3=C(N)N=CN=C32)[C@H](OC(=O)[C@@H]([NH3+])CCC(=O)[O-])[C@@H]1O
- dehydroalanine residue (MNXM727952; chebi:90873), C3H3NO*2, charge 0, SMILES [*]NC(=C)C([*])=O
- L-glutamate (MNXM741173; chebi:29985), C5H8NO4, charge -1, SMILES [NH3+][C@@H](CCC(=O)[O-])C(=O)[O-]
- a tRNAglu (MNXM90886; metacycM:GLT-tRNAs), C28H34N11O21P3*, charge -3, SMILES [*]OP(=O)([O-])OC[C@H]1O[C@@H](N2C=CC(N)=NC2=O)[C@H](O)[C@@H]1OP(=O)([O-])OC[C@H]1O[C@@H](N2C=CC(N)=NC2=O)[C@H](O)[C@@H]1OP(=O)([O-])OC[C@H]1O[C@@H](N2C=NC3=C(N)N=CN=C32)[C@H](O)[C@@H]1O
EC numbers: 4.2.1

The same reaction in each source database:
- MetaCyc RXN-22989: an L-glutamyl-[tRNAGlu] + a [protein]-serine => a tRNAglu + a [protein]-2-aminoprop-2-enoate + L-glutamate + H+
